spinosad
Frankliniella occidentalis, Comparative Toxicogenomics Database, MeSH C415329

Interactions in context:
- NACHRALPHA6 protein mutant form results in decreased susceptibility to spinosad (PMID 23016960)
